Aceclidine Predicted Metabolism Pathway new (PW175959)

Organism: Homo sapiens
Category: Metabolic

Summary
Metabolites of Aceclidine are predicted with biotransformer.

Proteins
Cytochrome P450 3A4 (CYP3A4, P08684)

Compounds and other labels in the diagram
Liver

References
PMID 35536252